Relations of Homo sapiens PPM1H in Comparative Toxicogenomics Database, through Pathway Commons
This database curates links between chemicals and genes. Its gene-to-gene pairs are inferred by rule, often only because both genes are linked to the same chemical, so the cited papers may not show a direct effect.

PPM1H has its expression controlled by NOG [PMID 27188386]; TGFB1 [PMID 30165855].
PPM1H has its state changed by AQP7 [PMID 11972053, 32406909]; AQP9 [PMID 11972053, 19341753, 32406909]; AS3MT [PMID 28537708, 32406909]; CTSL [PMID 23968587, 32406909]; GSTO1 [PMID 16930657, 32406909]; OGA; PNP [PMID 12928150, 19248796, 32406909]; SLCO1B1 [PMID 16479312, 32406909].
PPM1H is affected by 17beta-estradiol [PMID 30165855]; 2,3,7,8-tetrachlorodibenzodioxine [PMID 20106945, 21632981, 32109520]; 5-aza-2'-deoxycytidine [PMID 17145863]; 8-Br-cAMP [PMID 22079614]; Copper [PMID 20971185]; FR900359 [PMID 37730182]; aflatoxin B1 [PMID 19770486, 20106945, 21641981]; all-trans-retinoic acid [PMID 20488242, 21934132]; aristolochic acid A [PMID 33212167]; arsenite(3-) [PMID 32406909]; azathioprine [PMID 22623647]; benzo[a]pyrene [PMID 20064835, 20106945, 21632981, 21715664, 22316170, 26238291 and 3 more]; bisphenol A [PMID 21786754, 30903817, 31601247]; butanal [PMID 26079696]; caffeine [PMID 35688186]; calcitriol [PMID 26485663]; copper(II) sulfate [PMID 19549813]; cyclosporin A [PMID 20106945, 25562108]; dicrotophos [PMID 28302478]; dorsomorphin [PMID 27188386]; doxorubicin [PMID 29803840]; entinostat [PMID 26272509, 27188386]; enzyme inhibitor [PMID 23301498]; lead(0) [PMID 19921347, 28903495]; lithium chloride [PMID 23527032].
PPM1H is affected by melphalan [PMID 22363485]; mercury dibromide [PMID 26272509, 27188386]; methyl methanesulfonate [PMID 23649840]; methylmercury chloride [PMID 23179753, 26272509, 27188386]; nickel atom [PMID 24768652, 25583101]; nickel sulfate [PMID 22714537]; phenylmercury acetate [PMID 26272509, 27188386]; quercetin [PMID 21632981]; rotenone [PMID 29955902]; silicon dioxide [PMID 25351596]; sunitinib [PMID 31533062]; trichostatin A [PMID 24935251, 26272509, 27188386]; valproic acid [PMID 23179753, 24383497, 25979313, 26272509, 27188386, 28001369]; zoledronic acid [PMID 24714768].
PPM1H is in a complex with G3BP1.